MNXR201764: reaction in the MetaNetX namespace

Reaction: (E)-sinapoyl-AMP + CoA = H(+) + AMP + (E)-sinapoyl-CoA
Mass and charge balanced.
Compounds:
- (E)-sinapoyl-AMP (MNXM1377765; chebi:192469), C21H23N5O11P, charge -1, SMILES COC1=CC(/C=C/C(=O)OP(=O)([O-])OC[C@H]2O[C@@H](N3C=NC4=C3N=CN=C4N)[C@H](O)[C@@H]2O)=CC(OC)=C1O
- CoA (MNXM727276; chebi:57287), C21H32N7O16P3S, charge -4, SMILES CC(C)(COP(=O)([O-])OP(=O)([O-])OC[C@H]1O[C@@H](N2C=NC3=C2N=CN=C3N)[C@H](O)[C@@H]1OP(=O)([O-])[O-])[C@@H](O)C(=O)NCCC(=O)NCCS
- H(+) (MNXM1; mnx:PROTON), H, charge 1, SMILES [H+]
- AMP (MNXM728294; chebi:456215), C10H12N5O7P, charge -2, SMILES NC1=NC=NC2=C1N=CN2[C@@H]1O[C@H](COP(=O)([O-])[O-])[C@@H](O)[C@H]1O
- (E)-sinapoyl-CoA (MNXM953; chebi:57393), C32H42N7O20P3S, charge -4, SMILES COC1=CC(/C=C/C(=O)SCCNC(=O)CCNC(=O)[C@H](O)C(C)(C)COP(=O)([O-])OP(=O)([O-])OC[C@H]2O[C@@H](N3C=NC4=C3N=CN=C4N)[C@H](O)[C@@H]2OP(=O)([O-])[O-])=CC(OC)=C1O

The same reaction in each source database:
- Rhea 72607: (E)-sinapoyl-AMP + CoA = (E)-sinapoyl-CoA + AMP + H(+)
